EC 1.14.14.137: (+)-abscisic acid 8'-hydroxylase (BRENDA) (part 3 of 3)

Liu, S.; Lv, Y.; Wan, X.R.; Li, L.M.; Hu, B.; Li, L. Cloning and expression analysis of cDNAs encoding ABA 8'-hydroxylase in peanut plants in response to osmotic stress (2014), PLoS ONE, 9, e97025 .
Organisms: Arachis hypogaea
Protein: CYP707A1 (U6NHS3), CYP707A2 (U6NJF1) (CYP707A1 (U6NHS3): cv. Yueyou 7; CYP707A2 (U6NJF1): cv. Yueyou 7)
Natural substrates and products: (+)-abscisate + [reduced NADPH-hemoprotein reductase] + O2 -> 8'-hydroxyabscisate + [oxidized NADPH-hemoprotein reductase] + H2O
Cofactors: cytochrome P-450; NADPH-hemoprotein reductase (A flavoprotein containing both FMN and FAD. This enzyme catalyses the transfer of electrons from NADPH, an obligatory two-electron donor, to microsomal P-450 monooxygenases, EC 1.14.14._)
Function: evolution (the enzyme belongs to the cytochrome P450 CYP707A family. The expressions of isozymes AhCYP707A1 and AhCYP707A2 play an important role in abscisic acid catabolism in peanut, particularly in response to osmotic stress); physiological function (abscisic acid (ABA) catabolism is one of the determinants of endogenous ABA levels affecting numerous aspects of plant growth and abiotic-stress responses. The major ABA catabolic pathway is triggered by ABA 8-hydroxylation catalysed by ABA 8'-hydroxylase)
Expression: susceptibility to osmotic stress and the resistance to salt ions in peanut seedlings of CYP707A isozymes. The osmotic stress instead of ionic stress affects the expression of those genes and the biosynthesis of abscisic acid in peanut. No effect by Li+; up-regulated (expression of AhCYP707A2 is significantly up-regulated by 20% PEG 6000 or 250 mmol/l NaCl in peanut roots, stems, and leaves, whereas the up-regulation of AhCYP707A1 transcript level by PEG 6000 or NaCl is observed only in roots instead of leaves and stems)
Localisation: microsome
Source tissue: leaf; isozymes AhCYP707A1 and AhCYP707A2 are expressed ubiquitously in peanut roots, stems, and leaves with different transcript accumulation levels, including the higher expression of AhCYP707A1 in roots; root; root (high expression); seedling; stem
Subunits: x * 53390, sequence calculation; x * 55060, sequence calculation
pH optimum: 7.6 (assay at)
Temperature optimum: 22 °C (assay at)
pI: 9.16 (sequence calculation); 9.22 (sequence calculation)
Cloning: gene CYP707A1, DNA and amino acid sequence determination and analysis, sequence comparisons and phylogenetic tree, real-time quantitative RT-PCR enzyme expression analysis. Functional expression of AhCYP707A1 cDNA in yeast with recombinant AhCYP707A1 ABA 8-hydroxylase catalytic activity in the microsomal fractions; gene CYP707A2, DNA and amino acid sequence determination and analysis, sequence comparisons and phylogenetic tree, real-time quantitative RT-PCR enzyme expression analysis
Names used: ABA 8'-hydroxylase; AhCYP707A1; AhCYP707A2; CYP707A1; CYP707A2

Takeuchi, J.; Okamoto, M.; Mega, R.; Kanno, Y.; Ohnishi, T.; Seo, M.; Todoroki, Y. Abscinazole-E3M, a practical inhibitor of abscisic acid 8'-hydroxylase for improving drought tolerance (2016), Sci. Rep., 6, 37060 .
Organisms: Arabidopsis thaliana
Protein: CYP707A3 (Q9FH76)
Natural substrates and products: (+)-abscisate + [reduced NADPH-hemoprotein reductase] + O2 -> 8'-hydroxyabscisate + [oxidized NADPH-hemoprotein reductase] + H2O
Cofactors: cytochrome P-450; NADPH-hemoprotein reductase (A flavoprotein containing both FMN and FAD. This enzyme catalyses the transfer of electrons from NADPH, an obligatory two-electron donor, to microsomal P-450 monooxygenases, EC 1.14.14._)
Inhibitors (-): (1E,3R)-1-(3-[3-[2-(2-butoxyethoxy)ethoxy]prop-1-yn-1-yl]phenyl)-4,4-dimethyl-2-(1H-1,2,4-triazol-1-yl)pent-1-en-3-ol; (1E,3R)-1-(4-[3-[2-(2-butoxyethoxy)ethoxy]prop-1-yn-1-yl]phenyl)-4,4-dimethyl-2-(1H-1,2,4-triazol-1-yl)pent-1-en-3-ol; (1E,3R)-1-[4-(4-[[2-(2-butoxyethoxy)ethoxy]methyl]-1H-1,2,3-triazol-1-yl)phenyl]-4,4-dimethyl-2-(1H-1,2,4-triazol-1-yl)pent-1-en-3-ol ((-)-Abz-E2B, selective inhibitor); (1E,3R)-4,4-dimethyl-1-[3-[4-(2,5,8,11-tetraoxadodecan-1-yl)-1H-1,2,3-triazol-1-yl]phenyl]-2-(1H-1,2,4-triazol-1-yl)pent-1-en-3-ol (strong and selective inhibitor, effects of the inhibitor on stomatal closure and drought tolerance, overview); (1E,3R)-4,4-dimethyl-1-[4-(2,5,8,11-tetraoxatetradec-13-yn-14-yl)phenyl]-2-(1H-1,2,4-triazol-1-yl)pent-1-en-3-ol; (1E,3S)-1-(3-[3-[2-(2-butoxyethoxy)ethoxy]prop-1-yn-1-yl]phenyl)-4,4-dimethyl-2-(1H-1,2,4-triazol-1-yl)pent-1-en-3-ol; (1E,3S)-1-(4-chlorophenyl)-4,4-dimethyl-2-(1H-1,2,4-triazol-1-yl)pent-1-en-3-ol (i.e. S-uniconazole); (1E,3S)-1-(4-[3-[2-(2-butoxyethoxy)ethoxy]prop-1-yn-1-yl]phenyl)-4,4-dimethyl-2-(1H-1,2,4-triazol-1-yl)pent-1-en-3-ol; (1E,3S)-1-[4-(4-[[2-(2-butoxyethoxy)ethoxy]methyl]-1H-1,2,3-triazol-1-yl)phenyl]-4,4-dimethyl-2-(1H-1,2,4-triazol-1-yl)pent-1-en-3-ol ((+)-Abz-E2B); (1E,3S)-4,4-dimethyl-1-[3-(2,5,8,11-tetraoxatetradec-13-yn-14-yl)phenyl]-2-(1H-1,2,4-triazol-1-yl)pent-1-en-3-ol; (1E,3S)-4,4-dimethyl-1-[4-(2,5,8,11-tetraoxatetradec-13-yn-14-yl)phenyl]-2-(1H-1,2,4-triazol-1-yl)pent-1-en-3-ol; development of a selective inhibitor of CYP707A, (1E,3R)-1-[4-(4-[[2-(2-butoxyethoxy)ethoxy]methyl]-1H-1,2,3-triazol-1-yl)phenyl]-4,4-dimethyl-2-(1H-1,2,4-triazol-1-yl)pent-1-en-3-ol, by structurally modifying S-uniconazole, which functions as an inhibitor of CYP707A and as a gibberellin biosynthetic enzyme, but with low yield. Design of CYP707A inhibitors, Abz-T compounds, that have simpler structures in which the 1,2,3-triazolyl ring of (1E,3R)-1-[4-(4-[[2-(2-butoxyethoxy)ethoxy]methyl]-1H-1,2,3-triazol-1-yl)phenyl]-4,4-dimethyl-2-(1H-1,2,4-triazol-1-yl)pent-1-en-3-ol has been replaced with a triple bond, by successful synthesis in shorter steps, resulting in greater yields than that of (1E,3R)-1-[4-(4-[[2-(2-butoxyethoxy)ethoxy]methyl]-1H-1,2,3-triazol-1-yl)phenyl]-4,4-dimethyl-2-(1H-1,2,4-triazol-1-yl)pent-1-en-3-ol. In the enzymatic assays, Abz-T compound (1E,3R)-4,4-dimethyl-1-[3-[4-(2,5,8,11-tetraoxadodecan-1-yl)-1H-1,2,3-triazol-1-yl]phenyl]-2-(1H-1,2,4-triazol-1-yl)pent-1-en-3-ol acts as a strong and selective inhibitor and is a more practical and effective inhibitor of CYP707A than (-)-Abz-E2B. Analysis of the biological effects in Arabidopsis thaliana reveals that (1E,3R)-4,4-dimethyl-1-[3-[4-(2,5,8,11-tetraoxadodecan-1-yl)-1H-1,2,3-triazol-1-yl]phenyl]-2-(1H-1,2,4-triazol-1-yl)pent-1-en-3-ol enhances abscisic acid effects more than (1E,3R)-1-[4-(4-[[2-(2-butoxyethoxy)ethoxy]methyl]-1H-1,2,3-triazol-1-yl)phenyl]-4,4-dimethyl-2-(1H-1,2,4-triazol-1-yl)pent-1-en-3-ol in seed germination and in the expression of ABA-responsive genes. Treatment with (1E,3R)-4,4-dimethyl-1-[3-[4-(2,5,8,11-tetraoxadodecan-1-yl)-1H-1,2,3-triazol-1-yl]phenyl]-2-(1H-1,2,4-triazol-1-yl)pent-1-en-3-ol induces stomatal closure and improves drought tolerance in Arabidopsis thaliana
Ki: 0.000035 mM for (1E,3R)-4,4-dimethyl-1-[3-[4-(2,5,8,11-tetraoxadodecan-1-yl)-1H-1,2,3-triazol-1-yl]phenyl]-2-(1H-1,2,4-triazol-1-yl)pent-1-en-3-ol (pH 7.6, 22°C, recombinant isozyme CYP707A12)
IC50: 0.000012 mM for (1E,3R)-1-(3-[3-[2-(2-butoxyethoxy)ethoxy]prop-1-yn-1-yl]phenyl)-4,4-dimethyl-2-(1H-1,2,4-triazol-1-yl)pent-1-en-3-ol (pH 7.6, 22°C, recombinant isozyme CYP707A8); 0.000054 mM for (1E,3R)-1-[4-(4-[[2-(2-butoxyethoxy)ethoxy]methyl]-1H-1,2,3-triazol-1-yl)phenyl]-4,4-dimethyl-2-(1H-1,2,4-triazol-1-yl)pent-1-en-3-ol (pH 7.6, 22°C, recombinant isozyme CYP707A4); 0.000064 mM for (1E,3R)-4,4-dimethyl-1-[3-[4-(2,5,8,11-tetraoxadodecan-1-yl)-1H-1,2,3-triazol-1-yl]phenyl]-2-(1H-1,2,4-triazol-1-yl)pent-1-en-3-ol (pH 7.6, 22°C, recombinant isozyme CYP707A12); 0.0002 mM for (1E,3R)-1-(4-[3-[2-(2-butoxyethoxy)ethoxy]prop-1-yn-1-yl]phenyl)-4,4-dimethyl-2-(1H-1,2,4-triazol-1-yl)pent-1-en-3-ol (pH 7.6, 22°C, recombinant isozyme CYP707A6); 0.00024 mM for (1E,3S)-1-(3-[3-[2-(2-butoxyethoxy)ethoxy]prop-1-yn-1-yl]phenyl)-4,4-dimethyl-2-(1H-1,2,4-triazol-1-yl)pent-1-en-3-ol (pH 7.6, 22°C, recombinant isozyme CYP707A7); 0.001 mM for (1E,3S)-1-(4-[3-[2-(2-butoxyethoxy)ethoxy]prop-1-yn-1-yl]phenyl)-4,4-dimethyl-2-(1H-1,2,4-triazol-1-yl)pent-1-en-3-ol (pH 7.6, 22°C, recombinant isozyme CYP707A5); 0.0011 mM for (1E,3S)-1-[4-(4-[[2-(2-butoxyethoxy)ethoxy]methyl]-1H-1,2,3-triazol-1-yl)phenyl]-4,4-dimethyl-2-(1H-1,2,4-triazol-1-yl)pent-1-en-3-ol (pH 7.6, 22°C, recombinant isozyme CYP707A3); 0.0012 mM for (1E,3S)-4,4-dimethyl-1-[3-(2,5,8,11-tetraoxatetradec-13-yn-14-yl)phenyl]-2-(1H-1,2,4-triazol-1-yl)pent-1-en-3-ol (pH 7.6, 22°C, recombinant isozyme CYP707A11); 0.0015 mM for (1E,3R)-4,4-dimethyl-1-[4-(2,5,8,11-tetraoxatetradec-13-yn-14-yl)phenyl]-2-(1H-1,2,4-triazol-1-yl)pent-1-en-3-ol (pH 7.6, 22°C, recombinant isozyme CYP707A10); 0.0077 mM for (1E,3S)-4,4-dimethyl-1-[4-(2,5,8,11-tetraoxatetradec-13-yn-14-yl)phenyl]-2-(1H-1,2,4-triazol-1-yl)pent-1-en-3-ol (pH 7.6, 22°C, recombinant isozyme CYP707A9)
Cloning: gene CYP707A3, recombinant expression in Escherichia coli
Names used: abscisic acid 8'-hydroxylase; CYP707A; CYP707A3

Zhang, Y.; Wang, X.; Luo, Y.; Zhang, L.; Yao, Y.; Han, L.; Chen, Z.; Wang, L.; Li, Y. OsABA8ox2, an ABA catabolic gene, suppresses root elongation of rice seedlings and contributes to drought response (2020), Crop J., 8, 480-491.
Organisms: Oryza sativa Japonica Group
Protein: CYP707A5 (Q05JG2), CYP707A7 (Q0J185), CYP707A6 (Q6ZDE3) (CYP707A5 (Q05JG2): cv. Kitaake; CYP707A7 (Q0J185): cv. Kitaake; CYP707A6 (Q6ZDE3): cv. Kitaake)
Natural substrates and products: (+)-abscisate + [reduced NADPH-hemoprotein reductase] + O2 -> 8'-hydroxyabscisate + [oxidized NADPH-hemoprotein reductase] + H2O
Cofactors: cytochrome P450; heme
Metals and ions: Fe2+ (in the cytochrome P450 heme)
Function: evolution (the OsABA8ox family consists of three members, OsABA8ox1, OsABA8ox2 and OsABA8ox3); malfunction (transgenic rice lines overexpressing OsABA8ox1 show decreased levels of ABA and increased seedling vigor during cold stress); malfunction (compared with wild-type seedlings, OsABA8ox3 RNAi lines show significantly increased drought stress tolerance, whereas overexpression lines are hypersensitive to drought stress); malfunction (OsABA8ox2 knockout increases drought-induced abscisic acid (ABA) and indole-3-acetic acid accumulation in roots, conferrs increased ABA sensitivity, and promotes a more vertically oriented root system architecture (RSA) beneficial to drought tolerance. OsABA8ox2 overexpression suppresses root elongation and increases stomatal conductance and transpiration rate. OsABA8ox2 knockout dramatically improves rice drought tolerance, whereas OsABA8ox2 overexpression seedlings are hypersensitive to drought stress, suggesting that OsABA8ox2 contributes to drought response in rice. Compared with wild-type, functional leaves of OsABA8ox2 knockout seedlings show higher ABA levels, whereas overexpression lines show lower ABA levels, suggesting that OsABA8ox2, as an ABA catabolic gene, modulates ABA concentration through ABA catabolism. OsABA8ox2 knockout dramatically improves rice drought tolerance); physiological function (in rice, OsABA8ox encodes abscisic acid (ABA) 8'-hydroxylase, which catalyzes the committed step of ABA catabolism. Role of ABA catabolism in root growth and development and drought response. Abscisic acid (ABA) regulates many key processes during plant growth and development, including seed maturation and dormancy, germination, leaf morphology and cold-induced pollen sterility. ABA also plays vital roles in plant responses to various environmental stresses including drought, salt, and cold. The endoplasmic reticulum localization of OsABA8ox1, OsABA8ox2 and OsABA8ox3 implies that ABA catabolism via 8'-hydroxylation occurs in the endoplasmic reticulum); physiological function (in rice, OsABA8ox encodes abscisic acid (ABA) 8'-hydroxylase, which catalyzes the committed step of ABA catabolism. Role of ABA catabolism in root growth and development and drought response. Abscisic acid (ABA) regulates many key processes during plant growth and development, including seed maturation and dormancy, germination, leaf morphology and cold-induced pollen sterility. ABA also plays vital roles in plant responses to various environmental stresses including drought, salt, and cold. OsABA8ox3 is the most highly expressed gene of the OsABA8ox family in rice leaves. The endoplasmic reticulum localization of OsABA8ox1, OsABA8ox2 and OsABA8ox3 implies that ABA catabolism via 8'-hydroxylation occurs in the endoplasmic reticulum); physiological function (in rice, OsABA8ox encodes abscisic acid (ABA) 8'-hydroxylase, which catalyzes the committed step of ABA catabolism. Role of ABA catabolism in root growth and development and drought response. OsABA8ox2, as an ABA catabolic gene, modulates ABA concentration through ABA catabolism. OsABA8ox2 suppresses root elongation of rice seedlings, increases water transpiration, and contributes to drought response through ABA catabolism. Abscisic acid (ABA) regulates many key processes during plant growth and development, including seed maturation and dormancy, germination, leaf morphology and cold-induced pollen sterility. ABA also plays vital roles in plant responses to various environmental stresses including drought, salt, and cold. The endoplasmic reticulum localization of OsABA8ox1, OsABA8ox2 and OsABA8ox3 implies that ABA catabolism via 8'-hydroxylation occurs in the endoplasmic reticulum)
Expression: OsABA8ox1 is not inducible by abscisic acid; OsABA8ox3 is not induced by cold stress; OsABA8ox2 is not induced by cold stress; up-regulated (OsABA8ox1 is induced by cold stress within 24 h); up-regulated (OsABA8ox3 is inducible by abscisic acid. OsABA8ox3 is rapidly induced by rehydration after PEG-mimic dehydration); up-regulated (OsABA8ox2 expression in roots is markedly decreased after 0.5 h polyethylene glycol (PEG) treatment and increased after 0.5 h rehydration, implying that OsABA8ox2 is a drought-responsive gene. Soil drought stress is imposed on one-month-old seedlings by withholding irrigation for 2 weeks. Total root length, diameter of adventitious roots, and total root weight ofoverexpressing OsABA8ox2 OE2 seedlings are all much lower than those of wild-type seedlings whether under control or drought treatment. OsABA8ox2 is inducible by abscisic acid)
Localisation: endoplasmic reticulum membrane
Source tissue: leaf (high expression level); root; root (OsABA8ox2 is expressed mainly in roots at seedling stage and is strongly expressed in the meristematic zone of the radicle in in young adventitious roots and lateral roots, not old roots. GUS-stained roots reveal that OsABA8ox2 expression is strong in the primary meristem, and is also detected in epidermis cell, exodermis, and residual cortical parenchyma cells); seed (OsABA8ox3 is induced early in seed germination and leads to a decrease in abscisic acid (ABA) level during seed germination); seed (OsABA8ox2 is induced early in seed germination and leads to a decrease in ABA level during seed germination); seedling (mainly in roots)
Variants: OsABA8ox3 knockout is mediated by the CRISPR-Cas9 system leading to increased drought-induced abscisic acid (ABA) and indole-3-acetic acid accumulation in roots, confering increased ABA sensitivity, and promotes a more vertically oriented root system architecture (RSA) beneficial to drought tolerance. Transgenic rice lines overexpressing OsABA8ox1 show decreased levels of ABA and increased seedling vigor during cold stress; OsABA8ox3 knockout is mediated by the CRISPR-Cas9 system leading to increased drought-induced abscisic acid (ABA) and indole-3-acetic acid accumulation in roots, confering increased ABA sensitivity, and promotes a more vertically oriented root system architecture (RSA) beneficial to drought tolerance. OsABA8ox3 overexpression suppresses root elongation and increases stomatal conductance and transpiration rate. Root morphology of wild-type, OsABA8ox3 KO1 and OE2 transgenic seedlings, phenotypes, overview; OsABA8ox2 overexpression suppresses root elongation of rice seedlings, while OsABA8ox2 KO seedlings develop more vertically oriented RSA beneficial to drought tolerance. OsABA8ox2 overexpression suppresses root elongation and promotes shoot elongation, resulting in a length ratio of root to shoot of KO1 more than twice that of OE2. Soil drought stress is imposed on one-month-old seedlings by withholding irrigation for 2 weeks. Total root length, diameter of adventitious roots, and total root weight ofoverexpressing OsABA8ox2 OE2 seedlings are all much lower than those of wild-type seedlings whether under control or drought treatment. OsABA8ox2 overexpression increases stomatal conductance and transpiration rate. OsABA8ox2 knockout retards post-germination growth and increases ABA sensitivity. Phenotypes, overview
Cloning: gene OsABA8ox1, DNA and amino acid sequence determination and analysis, sequence comparisons and phylogenetic analysis, quantitative RT-PCR enzyme expression analysis; gene OsABA8ox2, DNA and amino acid sequence determination and analysis, sequence comparisons and phylogenetic analysis, quantitative RT-PCR enzyme expression analysis, recombinant enzyme overexpression in rice from modified pCAMBIA1303 vector using Ubi-1 promoter and Agrobacterium tumefaciens transfection method, recombinant expression of GFP-tagged enzyme in rice under control of CaMV35S promoter; gene OsABA8ox3, DNA and amino acid sequence determination and analysis, sequence comparisons and phylogenetic analysis, quantitative RT-PCR enzyme expression analysis, recombinant expression of GFP-tagged enzyme in rice under control of CaMV35S promoter
Names used: ABA 8'-hydroxylase; abscisic acid 8'-hydroxylase; OsABA8ox1; OsABA8ox2; OsABA8ox3